tezosentan
organism not stated, Comparative Toxicogenomics Database, MeSH C120582

Interactions in context:
- tezosentan binds to and results in decreased activity of EDNRA protein (PMID 16181825, 16327003, 16339822)
- tezosentan binds to and results in decreased activity of EDNRB protein (PMID 16181825, 16327003, 16339822)
